Estrogen Receptor Complex to Trigger or Delay Estrogen-Induced Apoptosis in Long-Term Estrogen Deprived Breast Cancer
Estrogen Receptor Complex to Trigger or Delay Estrogen-Induced Apoptosis in Long-Term Estrogen Deprived Breast Cancer. Philipp Y. Maximov, et al. Front Endocrinol (Lausanne). 2022;13:869562. PMC8960923, F2

PERK activates apoptotic cascades in multiple ways. Apoptosis is ultimately induced by sustained PERK activation after E2 therapy in endocrine-resistant breast cancer cells. The classical way that PERK induces apoptosis is by activating ATF4 and the downstream pro-apoptotic protein CHOP. Additionally, PERK regulates the function of the mitochondria and results in the release of ROS and overexpression of BH3-only proteins. Finally, the extrinsic apoptotic pathway is activated by PERK that is mediated by STAT3 to increase the DNA-binding activity of NF-κB and subsequently induce TNFα expression. Figure republished with permission from AACR ().

Possible Homo sapiens genes, matched automatically to the figure's text: EIF2A, ATF4, STAT3, TNF
Possible Mus musculus genes, matched automatically to the figure's text: Eif2a, Atf4, Stat3, Tnf
